Possible Homo sapiens genes, matched automatically to the figure's text: NR2E3, ATR, ANTXR1, MMAB, SERPINA2, CHEK1, WARS1

Caption: The cell response to HU-induced depletion of dNTPs during replication. Origins licensed on the DNA strand are grouped into replication “factories” the activation of which is strictly defined in time, from early- to late-replicating. In normal conditions, only a small percentage of origins will become activated and start to replicate DNA; the other origins remain dormant and will be replicated passively unless they are needed (A). If the currently replicating factory already has the desired amount of active forks, an ATR/Chk1 signaling mechanism limits dormant origin firing and also limits the activation of other factories that are supposed to replicate later (C). In the absence of free dNTPs (B), active forks stall and expose fragile ssDNA (B,C). ATR kinases stabilize stalled forks and also trigger the signaling pathway of the S-phase checkpoint, which arrests the cell cycle, inhibits origin firing in inactive factories, and restores RNR activity (C). The cell is unable to enter mitosis unless DNA replication is finished and any damage repaired (C).
Paper: Hydroxyurea—The Good, the Bad and the Ugly. Marcelina W. Musiałek, et al. Genes (Basel). 2021 Jul;12(7):1096. PMC8304116, F2
Pathway figure: Hydroxyurea—The Good, the Bad and the Ugly
